Reaction: Phosphate + Pyridoxine <-> H2O + Pyridoxine phosphate (SABIO-RK)

Homo sapiens: pyridoxal phosphatase (EC 3.1.3.74).
  - Pyridoxine phosphate + H2O => Pyridoxine + Phosphate; rate law Michaelis-Menten; pH 7.4, 37 °C; concentration(Pyridoxine phosphate) 3.6e-05 M, Km(Mg2+) 0.00013 M, concentration(Mg2+) 0 to 0.00045 M, concentration(Ethylenediaminetetraacetic acid) 1.8e-05 M
Homo sapiens: pyridoxal phosphatase (EC 3.1.3.74). Source: Kinetic analysis and chemical modification of vitamin B6 phosphatase from human erythrocytes (PMID 8125926).
  - Pyridoxine phosphate + H2O => Pyridoxine + Phosphate; tissue erythrocyte; rate law Michaelis-Menten; pH 7.4, 37 °C; Km(Pyridoxine phosphate) 1.06e-05 ± 1.39e-06 M, Vmax/Km(Pyridoxine phosphate) 6167 s^-1 g^-1, Vmax 1.3e-05 ± 3.333e-07 mol s^-1 g^-1, concentration(unknown compound) 2e-05 to 0.00016 mg/ml, concentration(Pyridoxine phosphate) 5e-06 to 6e-05 M
Homo sapiens: pyridoxal phosphatase (EC 3.1.3.74), PDXP (Q96GD0). Source: Purification and characterization of vitamin B6-phosphate phosphatase from human erythrocytes (PMID 1322411).
  - Pyridoxine phosphate + H2O => Phosphate + Pyridoxine; tissue erythrocyte; activated by Mg2+; rate law Michaelis-Menten; pH 7.4, 37 °C; concentration(Mg2+) 0.004 M, Vmax 1.133e-05 ± 4.333e-07 mol s^-1 g^-1, concentration(unknown compound) 1.7e-08 g, Km(Pyridoxine phosphate) 5.19e-06 ± 6.5e-07 M, concentration(Pyridoxine phosphate) 1.73e-06 to 4.14e-05 M
  - Pyridoxine phosphate + H2O => Pyridoxine + Phosphate; tissue erythrocyte; activated by Mg2+; inhibited by Phosphate; rate law Competitive product inhibition; pH 7.4, 37 °C; Vmax 1.133e-05 ± 4.333e-07 l g^-1 s^-1, Km(Pyridoxine phosphate) 5.19e-06 ± 6.5e-07 M, concentration(unknown compound) 1.7e-08 g, concentration(Pyridoxine phosphate) 8e-06 to 0.00011 M, concentration(Mg2+) 0.004 M, concentration(Phosphate) 0 to 0.002 M, Ki(Phosphate) 0.0008 M
  - H2O + Pyridoxine phosphate => Pyridoxine + Phosphate; tissue erythrocyte; activated by Mg2+; inhibited by Ethylenediaminetetraacetic acid
  - Pyridoxine phosphate + H2O => Phosphate + Pyridoxine; tissue erythrocyte; activated by Mg2+; inhibited by Zn2+
  - H2O + Pyridoxine phosphate => Phosphate + Pyridoxine; tissue erythrocyte; activated by Mg2+; inhibited by Pyridoxamine phosphate
  - H2O + Pyridoxine phosphate => Phosphate + Pyridoxine; tissue erythrocyte; activated by Mg2+; inhibited by Pyridoxal
  - H2O + Pyridoxine phosphate => Phosphate + Pyridoxine; tissue erythrocyte; activated by Mg2+; inhibited by 4-Nitrophenyl phosphate
  - Pyridoxine phosphate + H2O => Pyridoxine + Phosphate; tissue erythrocyte; activated by Mg2+; inhibited by 4-Aminobenzylphosphonate
Homo sapiens: pyridoxal phosphatase (EC 3.1.3.74), PDXP (Q96GD0). Source: Human pyridoxal phosphatase. Molecular cloning, functional expression, and tissue distribution (PMID 14522954).
  - Pyridoxine phosphate + H2O => Phosphate + Pyridoxine; tissue brain; rate law Michaelis-Menten; recombinant; pH 7.4, 37 °C; Vmax 1.95e-05 ± 2.833e-06 mol s^-1 g^-1, Km(Pyridoxine phosphate) 4.34e-05 ± 5e-06 M, kcat 1.25 s^-1, concentration(unknown compound) 2e-05 to 0.0003 M, kcat/Km(Pyridoxine phosphate) 2.7e+04 M^-1 s^-1